LEP: innate immunity interactions
Curated in InnateDB. Organism: Homo sapiens.

- CEBPD interacts with LEP (physical association; LEP dna). chromatin immunoprecipitation assay, epithelial cell, embryonic kidney cell line, PMID 25889814
- HIF1A interacts with LEP (physical association; LEP dna). chromatin immunoprecipitation assay, epithelial cell, embryonic kidney cell line, PMID 25889814
- LEP physically interacts with CD33 (physical interaction). surface plasmon resonance, PMID 10428856
- LEP physically interacts with SIGLEC5 (physical interaction). surface plasmon resonance, PMID 10428856
- LEP physically interacts with SIGLEC6 (physical interaction). surface plasmon resonance, PMID 10428856